ING5: pathway-derived functional interactions
Reactome functional interaction network. Organism: Homo sapiens.

ING5 acts on [catalysis] H3C1.
ING5 is acted on by [expression control] MYC.
ING5 is functionally linked, without direction, to [catalysis, inhibition] AKT1.
ING5 is functionally linked, without direction, to [same complex, shared input] PML, TP53.
ING5 is functionally linked, without direction, to [same complex] BRPF1, JADE1, KAT6A, KAT6B, KAT7, MEAF6.